CYP19A1 (cytochrome P450, family 19, subfamily A, polypeptide 1)
Signalling relations curated in SPIKE. Organism: Homo sapiens.

- Upstream: FOXL2 activates (+) CYP19A1 by transcription regulation [Pannetier 2006, PMID 16720712]
- Interacts with: FANCG (IP) [PMID 16189514]